Organism: Shewanella sp ANA-3
Source: RegPrecise 3
Regulator type: RNA regulatory element
Size: 8 genes in 1 operons
Method: comparative genomics reconstruction; positions are relative to the first gene's start codon

Regulated operons:
- hisG-hisD-hisC-hisB-hisH-hisA-hisF-hisI. Element: ACCATCATCACCACC... at -271 (score 40.8). Genes: hisG (Shewana3_1854): ATP phosphoribosyltransferase (EC 2.4.2.17); hisD (Shewana3_1853): Histidinol dehydrogenase (EC 1.1.1.23); hisC (Shewana3_1852): Histidinol-phosphate aminotransferase (EC 2.6.1.9); hisB (Shewana3_1851): Histidinol-phosphatase (EC 3.1.3.15) / Imidazoleglycerol-phosphate dehydratase (EC 4.2.1.19); hisH (Shewana3_1850): Imidazole glycerol phosphate synthase amidotransferase subunit (EC 2.4.2.-); hisA (Shewana3_1849): Phosphoribosylformimino-5-aminoimidazole carboxamide ribotide isomerase (EC 5.3.1.16); hisF (Shewana3_1848): Imidazole glycerol phosphate synthase cyclase subunit (EC 4.1.3.-); hisI (Shewana3_1847): Phosphoribosyl-AMP cyclohydrolase (EC 3.5.4.19) / Phosphoribosyl-ATP pyrophosphatase (EC 3.6.1.31).

Regulon: His_leader regulon
Biological process: Histidine biosynthesis
Regulator family: RF00514
Regulog: His_leader - Shewanellaceae
